A KEGG ortholog group

[Reactions catalysed]
Xylitol + NADP+ <=> L-Xylulose + NADPH + H+ (R01904)

[Pathways]
Pentose and glucuronate interconversions (map00040)
Metabolic pathways (map01100)

[Modules]
Glucuronate pathway (uronate pathway) (M00014)

[Diseases]
Pentosuria (H01065)

[Functional classification]
Enzymes > 1. Oxidoreductases > 1.1  Acting on the CH-OH group of donors > 1.1.1  With NAD+ or NADP+ as acceptor > 1.1.1.10  this ortholog

Name of this ortholog: L-xylulose reductase
KEGG ortholog K03331
Symbol: DCXR
EC: 1.1.1.10

[Genes in model organisms]
Homo sapiens (human): DCXR
Mus musculus (house mouse): Dcxr
Drosophila melanogaster (fruit fly): CG7322
Caenorhabditis elegans (nematode): dhs-21
Rattus norvegicus (rat): Dcxr
Danio rerio (zebrafish): dcxr

[Cross-references]
GO: 0050038

[References]
Nakagawa J et al. Molecular characterization of mammalian dicarbonyl/L-xylulose reductase and its localization in kidney. J Biol Chem 277:17883-91 (2002) doi:10.1074/jbc.M110703200
